1-(11Z-eicosenoyl)-glycerol + H2O = (11Z)-eicosenoate + glycerol + H(+)
Rhea reaction RHEA:58076

Left side:
- 1-(11Z-eicosenoyl)-glycerol [1-(11Z-icosenoyl)glycerol]: CHEBI:142496; formula C23H44O4, charge 0; SMILES CCCCCCCC/C=C\CCCCCCCCCC(=O)OCC(O)CO
- H2O [water]: CHEBI:15377; formula H2O, charge 0; SMILES O
Right side:
- (11Z)-eicosenoate [gondoate]: CHEBI:32426; formula C20H37O2, charge -1; SMILES CCCCCCCC/C=C\CCCCCCCCCC(=O)[O-]
- glycerol: CHEBI:17754; formula C3H8O3, charge 0; SMILES OCC(O)CO
- H(+) [hydron]: CHEBI:15378; formula H, charge 1; SMILES [H+]
Reaction SMILES (left to right): CCCCCCCC/C=C\CCCCCCCCCC(=O)OCC(O)CO.[H]O[H]>>CCCCCCCC/C=C\CCCCCCCCCC(=O)[O-].OCC(O)CO.[H+]
Status: approved, chemically balanced.
Gene Ontology function: GO:0047372 monoacylglycerol lipase activity
Specific form of: a 1-acylglycerol + H2O = glycerol + a fatty acid + H(+) (RHEA:34019)

Literature: PMID:30237167
